Organism: Anaeromyxobacter sp. (strain K)

Member: Cysteine desulfurase IscS, gene iscS (AnaeK_0627), UniProt B4UCP2, EC 2.8.1.7
  (sulfur carrier)-H + L-cysteine = (sulfur carrier)-SH + L-alanine [RHEA:43892]
  Cofactors: pyridoxal 5'-phosphate
  Location: Cytoplasm
  Evidence for the pathway: by sequence model

Pathway: iron-sulfur cluster biosynthesis (cofactor biosynthesis) in Anaeromyxobacter sp. (strain K).
